2',3'-dialdehyde ATP
Homo sapiens, Comparative Toxicogenomics Database, MeSH C017199

Interactions in context:
- 2',3'-dialdehyde ATP inhibits the reaction [Toluene 2,4-Diisocyanate results in increased secretion of ENPP2 protein] (PMID 26072274)
- 2',3'-dialdehyde ATP inhibits the reaction [3'-O-(4-benzoyl)benzoyladenosine 5'-triphosphate results in increased phosphorylation of MAPK1 protein] (PMID 25272052)
- 2',3'-dialdehyde ATP inhibits the reaction [3'-O-(4-benzoyl)benzoyladenosine 5'-triphosphate results in increased phosphorylation of MAPK3 protein] (PMID 25272052)

Effects on cell and tissue processes:
- 2',3'-dialdehyde ATP inhibits the reaction [3'-O-(4-benzoyl)benzoyladenosine 5'-triphosphate results in increased positive regulation of apoptotic process], in Neurons, Cells, Cultured (PMID 25272052)
- 2',3'-dialdehyde ATP inhibits the reaction [3'-O-(4-benzoyl)benzoyladenosine 5'-triphosphate results in increased positive regulation of apoptotic process], in Astrocytes, Cells, Cultured (PMID 25272052)
- 2',3'-dialdehyde ATP inhibits the reaction [Toluene 2,4-Diisocyanate results in increased vesicle budding from membrane], in Lung, Epithelial Cells, Cell Line, Tumor (PMID 26072274)
